Curated chemical-gene interactions, Comparative Toxicogenomics Database
Organism: Gallus gallus

The compound results in decreased activity of protein:
- ACHE, PNPLA6 (PMID 10509429)

Interactions in context:
- the compound inhibits the reaction [[6-fluorotestosterone co-treated with Norgestrel] binds to and results in increased activity of AR protein] (PMID 33049310)

Compound: Coumaphos (MeSH D003372)
